DDX20: pathway-derived functional interactions
Reactome functional interaction network. Organism: Homo sapiens.

DDX20 is acted on by [activation] AAAS, NDC1, NUP107, NUP133, NUP153, NUP155, NUP160, NUP188, NUP205, NUP210, NUP214, NUP35, NUP37, NUP42, NUP43, NUP50, NUP54, NUP58, NUP62, NUP85, NUP88, NUP93, NUP98, POM121, POM121C, RAE1, RANBP2, SEC13, SEH1L, TPR.
DDX20 is acted on by [catalysis] CLNS1A, PRMT5, TGS1, WDR77.
DDX20 is acted on by [expression control] CTCF, EGR1, EGR2.
DDX20 is functionally linked, without direction, to [same complex, shared input] E2F4, ETV3, RBL1, SIN3B, SNRPB, SNRPD1, SNRPD2, SNRPD3, SNRPE, SNRPF, SNRPG, SNUPN.
DDX20 is functionally linked, without direction, to [same complex] GEMIN2, GEMIN4, GEMIN5, GEMIN6, GEMIN7, GEMIN8, SMN1.